Organism: Pseudomonas aeruginosa PAO1
Location: Cytoplasmic Membrane
General function: cellular response to phosphate starvation

Protein: hypothetical protein (PA3403)